Organism: Homo sapiens
Source: UniProt family, family

Members (5):
- SRD5A1, SRD5A2, SRD5A3, TECR, TECRL

Category: Steroid 5-alpha reductase